UBXN10: innate immunity interactions
Curated in InnateDB. Organism: Homo sapiens.

APP interacts with UBXN10 (physical association). protein array, PMID 21832049